Organism: Homo sapiens
EC: 1.1.1.1
Location: Cytoplasm
General function: Involved in zinc ion binding
Domains: ADH_zinc_N (PF00107), ADH_N (PF08240)

Reactions
An alcohol + NAD = an aldehyde or ketone + NADH (experimental data)
Primary alcohol + NAD = Aldehyde + NADH+Hydrogen Ion (experimental data; R00623)
reaction R00754 (experimental data)
reaction R02124 (experimental data)
reaction R04880 (experimental data)
reaction R07105 (experimental data)
reaction R08281 (experimental data)
reaction R08306 (experimental data)
reaction R08310 (experimental data)

Associated metabolites
NAD; NADH; Ethanol (PMID 16792560); Propyl alcohol; 1-Butanol; Isobutanol; 1-Pentanol; 1-Hexanol; Isopropyl alcohol; Choline; Glycerol; NADP; NADPH; Vitamin A; 3,4-Dihydroxyphenylglycol; Acetaldehyde; Betaine aldehyde; Zinc; Retinal; Water; 9-cis-Retinal; 3,4-Dihydroxymandelaldehyde; 3a,7a-Dihydroxy-5b-cholestan-26-al; Abacavir (PMID 18479171); Hydrogen Ion; Chloral hydrate; 2,2,2-Trichloroethanol; Aldophosphamide; Alcophosphamide; 2-Phenyl-1,3-propanediol monocarbamate; 3-Carbamoyl-2-phenylpropionaldehyde; 4-Hydroxy-5-phenyltetrahydro-1,3-oxazin-2-one; 5-Phenyl-1,3-oxazinane-2,4-dione

Pathways
Chemical carcinogenesis - DNA adducts (map05204); Drug metabolism - cytochrome P450 (map00982); fatty acid metabolism; Glycolysis / Gluconeogenesis (map00010); Metabolism of xenobiotics by cytochrome P450 (map00980); Retinol metabolism (map00830); Tyrosine metabolism (map00350)

Gene Ontology
Biological process: response to ethanol; xenobiotic metabolic process; ethanol oxidation
Cellular component: cytosol
Function: cation binding; catalytic activity; oxidoreductase activity; zinc ion binding; transition metal ion binding; binding; metal ion binding; ion binding
Molecular function: alcohol dehydrogenase (NAD) activity; zinc ion binding; metal ion binding; nucleotide binding
Process: oxidation reduction; metabolic process

References
PMID 14702039, PMID 15815621, PMID 1881901

Protein: Alcohol dehydrogenase 6 (gene ADH6, UniProt P28332, HMDBP00785, locus 4q23)